Reactions of EC class 1.10.3 outside named pathways (BKMS-react)

1. 4 catechol + 3 O2 = 2 dibenzo[1,4]dioxin-2,3-dione + 6 H2O
   enzyme: catechol oxidase (EC 1.10.3.1)
   note: multi-step reaction   intermediate (ec 1.10.3.1, [CPD:C02351], see R00058); natural substrates, multi-step reaction
   ids: KEGG R00080; MetaCyc CATECHOL-OXIDASE-DIMERIZING-RXN; BRENDA BR36732
2. 3-hydroxyanthranilate + O2 = 6-imino-5-oxocyclohexa-1,3-dienecarboxylate + H2O2
   enzyme: 3-hydroxyanthranilate oxidase (EC 1.10.3.5)
   note: natural substrates
   ids: KEGG R02666; MetaCyc 3-HYDROXYANTHRANILATE-OXIDASE-RXN; BRENDA BR36756
3. 4 benzenediol + O2 = 4 benzosemiquinone + 2 H2O
   enzyme: laccase (EC 1.10.3.2)
   note: general reaction; natural substrates
   ids: KEGG R00083; MetaCyc LACCASE-RXN; BRENDA BR37127
4. rifamycin B + O2 = rifamycin O + H2O2
   enzyme: rifamycin-B oxidase (EC 1.10.3.6)
   note: natural substrates
   ids: KEGG R03736; MetaCyc RIFAMYCIN-B-OXIDASE-RXN; BRENDA BR40499
5. 2 O2 + ubiquinol = 2 superoxide + ubiquinone + 2 H+
   enzyme: superoxide oxidase (EC 1.10.3.17)
   note: natural substrates
   ids: MetaCyc RXN-20148; BRENDA BR52980,BS456815
6. 4 Cu+ + 4 H+ + O2 = 4 Cu2+ + 2 H2O
   enzyme: laccase (EC 1.10.3.2)
   note: natural substrates
   ids: MetaCyc RXN0-2945; SABIO-RK 7055; BRENDA BR53347
7. 3-hydroxy-4-methylanthranilate + dioxygen = actinocin + H2O
   enzyme: o-aminophenol oxidase (EC 1.10.3.4); 3-hydroxyanthranilate oxidase (EC 1.10.3.5)
   note: natural substrates
   ids: MetaCyc RXN-17077; BRENDA BS257913
8. 2,6-dimethoxyphenol + dioxygen = 3,3,5,5'-tetramethoxydiphenoquinone + H2O
   enzyme: catechol oxidase (EC 1.10.3.1); laccase (EC 1.10.3.2)
   note: natural substrates
   ids: MetaCyc RXN-17944; SABIO-RK 14811,15771; BRENDA BS260326,BS387106
9. (1R)-1,4,5,10-tetrahydrophenazine-1-carboxylate + O2 = (10aS)-5,10-dihydrophenazine-1-carboxylate + H2O2
   enzyme: dihydrophenazinedicarboxylate synthase (EC 1.10.3.16)
   note: natural substrates
   ids: BRENDA BR51796
10. 2 2-Aminophenol + Oxygen <=> 2 6-Iminocyclohexa-2,4-dienone + 2 H2O
   enzyme: o-aminophenol oxidase (EC 1.10.3.4)
   note: the former part of multi-step reaction (see R00074, R08762+R08763)   subsequently R08763; A flavoprotein. While the enzyme from the plant Tecoma stans is activated by Mn(2+) |CITS: [14170322]|, that from the bacterium Streptomyces griseus (GriF) requires Cu(2+) for maximal activity.  Two molecules of the product 6-iminocyclohexa-2,4-dienone spontaneously condense with oxidation to yield 2-aminophenoxazin-3-one |CITS: [16282322]|. 3-amino-4-hydroxybenzaldehyde, which has a -CHO group at the para position with respect to the hydroxy group of 2-aminophenol, was found to be the best substrate for GriF |CITS: [16282322]|.; natural substrates
   ids: KEGG R08762; MetaCyc RXN-13159
11. 2 6-Iminocyclohexa-2,4-dienone + Acceptor <=> 2-Aminophenoxazin-3-one + Reduced acceptor
   enzyme: o-aminophenol oxidase (EC 1.10.3.4)
   note: spontaneous   incomplete reaction (unidentified acceptor, probably [CPD:C00007] or [CPD:C17500])   the latter part of multi-step reaction (see R00074, R08762+R08763)   following after R08762; natural substrates, generic
   ids: KEGG R08763
12. syringaldazine + dioxygen = tetramethoxy azobismethylene quinine + H2O
   enzyme: laccase (EC 1.10.3.2)
   note: The oxidation of syringaldazine is used as a standard enzymatic assay for activity of |FRAME: EC-1.10.3.2|.  The activity is monitored by measuring absorbance at 530 nm.; natural substrates
   ids: MetaCyc RXN-16312
13. guaiacol + dioxygen = 4-(4-hydroxy-3-methoxyphenyl)-2-methoxyphenol + H2O
   enzyme: laccase (EC 1.10.3.2)
   note: natural substrates
   ids: MetaCyc RXN-21231
14. 2,2'-azino-bis-(3-ethylbenzothiazoline-6-sulfonate) + dioxygen + H+ = 2,2'-azino-bis-(3-ethylbenzothiazoline-6-sulfonate) radical cation + H2O
   enzyme: laccase (EC 1.10.3.2)
   note: The long-lived radical cation produced in this reaction is used in spectrophotometric assays to assess peroxidase activity |CITS: [1191252][10725542]|.; natural substrates
   ids: MetaCyc RXN-21232
15. cis-caffeate + dioxygen = (2Z)-3-(3,4-dioxocyclohexa-1,5-dien-1-yl)prop-2-enoate + H2O
   enzyme: catechol oxidase (EC 1.10.3.1)
   note: natural substrates
   ids: MetaCyc RXN-8332
16. 2 2-aminophenol + 2 O2 = isophenoxazine + 2 H2O + H2O2
   enzyme: o-aminophenol oxidase (EC 1.10.3.4)
   note: natural substrates
   ids: BRENDA BS261148
17. 2 3-hydroxyanthranilic acid + 2 O2 = 2-amino-2H-phenoxazin-3-one-1,9-dicarboxylic acid + 2 H2O2
   enzyme: 3-hydroxyanthranilate oxidase (EC 1.10.3.5)
   note: natural substrates
   ids: BRENDA BS257909
18. superoxide + Fe2+ = O2 + Fe3+
   enzyme: superoxide oxidase (EC 1.10.3.17)
   note: natural substrates
   ids: BRENDA BS454657
19. H2O + plastoquinone + hv = O2 + plastoquinol
   enzyme: photosystem II (EC 1.10.3.9)
   note: natural substrates, generic
   ids: BRENDA BS415651
20. 2 ubiquinol-10 + O2 = 2 ubiquinone-10 + 2 H2O
   enzyme: ubiquinol oxidase (non-electrogenic) (EC 1.10.3.11)
   note: natural substrates
   ids: BRENDA BS424472